Drug: Levodopa and benserazide hydrochloride
KEGG drug D02135
Also called: Madopar (TN)

Properties
  Component: Levodopa, Benserazide hydrochloride

Efficacy
  Antiparkinsonian

Class
  Neuropsychiatric agent
  DG01967  Antiparkinson agent

Classification
  Anatomical Therapeutic Chemical (ATC) classification > N NERVOUS SYSTEM > N04 ANTI-PARKINSON DRUGS > N04B DOPAMINERGIC AGENTS > N04BA Dopa and dopa derivatives > N04BA02 Levodopa and decarboxylase inhibitor
  Therapeutic category of drugs in Japan > 1  Agents affecting nervous system and sensory organs > 11  Agents affecting central nervous system > 116  Antiparkinsonian agents > 1169  Others
  Drug groups > Neuropsychiatric agent > DG01967  Antiparkinson agent
  Drug classes > Neuropsychiatric agent > DG01967  Antiparkinson agent

Comment
  Therapeutic category: 1169
  ATC code: N04BA02
  Product: D02135<JP>

Cross-references
  PubChem: 7849196
  LigandBox: D02135
